Leptin signalling, obesity and prostate cancer: molecular and clinical perspective on the old dilemma
Leptin signalling, obesity and prostate cancer: molecular and clinical perspective on the old dilemma. Heba Alshaker, et al. Oncotarget. 2015 Nov 3;6(34):35556-35563. PMC4742124, F1

LEPR-Long contains tyrosine residues (Tyr 974, Tyr 986, Tyr1077 and Tyr 1138). Tyr 1138 recruits STAT3 while Tyr 1138 and Tyr 1077 recruit STAT5. Phosphorylation at Tyr 986 and on Tyr 974 leads to SHP2 binding. JAK2 auto-phosphorylation at the Box1 motif leads to phosphorylation of IRS1/2, which can activate PI3K/Akt pathway. SFKs are also activated by leptin. Akt, protein kinase B; JAK2, Janus kinase 2; IRS1/2, insulin receptor substrate 1/2; GRB2, growth factor receptor-bound protein 2; MAPK, mitogen-activated protein kinase; PI3K, phosphatidylinositol 3 kinase; SHP2, SH2 domain-containing tyrosine phosphatase 2; STAT3, signal transducer and activator of transcription 3.

Candidate Homo sapiens genes, from OCR of the figure and alias matching: JAK2, GRB2, STAT3
